PLC gamma signaling ( PDGF signaling pathway )

Organism: Homo sapiens
Source: INOH (Pathway Commons 12) MI0036174

Evidence (PubMed): 10508235, 10579907

Steps in order:

Step 1: Binding
Inputs: PLC gamma1 [cytosol] + 2 PDGFRb_p {8 x phosphorylated} [integral component of plasma membrane]
Outputs: PDGFR-bb:PLC gamma1 {form 1} [plasma membrane]
Where:
  PLC gamma1: any of PLCG1
  PDGFRb_p: any of PDGFRB
  PDGFR-bb:PLC gamma1 {form 1} = complex of PDGFR-bb {form 1}, PLC gamma1
  PDGFR-bb {form 1} = complex of 2 PDGFRb_p {8 x phosphorylated}
Evidence (PubMed): 10579907
Followed by: step 2

Step 2: Phosphorylation reaction
Inputs: PLC gamma1
Outputs: PLC gamma1_p {phosphorylated at 1254, phosphorylated at 783, phosphorylated at 775, phosphorylated at 771, phosphorylated at 472}
Takes place in: plasma membrane (extrinsic to internal side of plasma membrane)
Catalyst: PDGFRb_p {8 x phosphorylated} [integral component of plasma membrane]
Where:
  PLC gamma1_p: any of PLCG1
Evidence (PubMed): 10579907, 15879121
Followed by: step 3

Step 3: Dissociation
Inputs: PDGFR-bb:PLC gamma1 {form 2} [plasma membrane]
Outputs: PLC gamma1_p {phosphorylated at 1254, phosphorylated at 783, phosphorylated at 775, phosphorylated at 771, phosphorylated at 472} [cytosol] + PDGFR-bb {form 1} [integral component of plasma membrane]
Where:
  PDGFR-bb:PLC gamma1 {form 2} = complex of PDGFR-bb {form 1}, PLC gamma1_p {phosphorylated at 1254, phosphorylated at 783, phosphorylated at 775, phosphorylated at 771, phosphorylated at 472}
Evidence (PubMed): 10579907
Followed by: step 4

Step 4: Binding
Inputs: PLC gamma1_p {phosphorylated at 1254, phosphorylated at 783, phosphorylated at 775, phosphorylated at 771, phosphorylated at 472} [cytosol] + PIP3 [plasma membrane (intrinsic to internal side of plasmamembrane)]
Outputs: PLC gamma1:PIP3 [plasma membrane]
Where:
  PIP3 = 1-phosphatidyl-1D-myo-inositol 3,4,5-trisphosphate
  PLC gamma1:PIP3 = complex of PLC gamma1_p {phosphorylated at 1254, phosphorylated at 783, phosphorylated at 775, phosphorylated at 771, phosphorylated at 472}, PIP3
Evidence (PubMed): 10579907
Followed by: step 5

Step 5: Hydrolysis
Inputs: PIP2
Outputs: IP3 + DAG
Takes place in: plasma membrane (intrinsic to internal side of plasmamembrane)
Catalyst: PLC gamma1_p {phosphorylated at 1254, phosphorylated at 783, phosphorylated at 775, phosphorylated at 771, phosphorylated at 472} [plasma membrane (extrinsic to internal side of plasma membrane)]
Where:
  PIP2 = 1-phosphatidyl-1D-myo-inositol 4,5-bisphosphate
  IP3 = 1D-myo-inositol 1,4,5-trisphosphate
  DAG = diglyceride
Evidence (PubMed): 7486687, 10579907

Genes (2): PDGFRB, PLCG1